A pathway in Homo sapiens.

How the pathway is wired (the order is not curated; it follows the arrows of the diagram):
1. Ca²⁺ => Ca²⁺ (catalysed by Ca²⁺ channels (VGCC, SOCC, ROCC))
2. Beta agonists stimulates GCPR (ADRB2)
3. IL13 -> CD38
4. CD38 is linked to cADPR
5. cADPR stimulates RYR (RYR1) [sarcoplasmic reticulum]
6. GNAQ stimulates PLCB1 (LOC105372522)
7. GNAQ stimulates GEFs
8. PLCB1 (LOC105372522) cleaves PIP2
9. PIP2 => IP3
10. PIP2 => DAG
11. IP3 stimulates ITPR3 [sarcoplasmic reticulum]
12. DAG stimulates PKC
13. PKC stimulates PPP1R14A {P}
14. Ca²⁺ [sarcoplasmic reticulum] => Ca²⁺ (stimulated by RYR (RYR1) [sarcoplasmic reticulum])
15. Ca²⁺ stimulates Calmodulin (CALM1)
16. Ca²⁺ [sarcoplasmic reticulum] => Ca²⁺ (stimulated by ITPR3 [sarcoplasmic reticulum])
17. MLCP (PPP1CB) => MLCP (PPP1CB) {P} (with PPP1R14A {P}; stimulated by (ROCK1 {P}, ROCK2))
18. MYL (MYL1) => MYL (MYL1) {P} (stimulated by MYLK; inhibited by MLCP (PPP1CB) {P})
19. inactive (GDI (GDI1), RHOA, GDP) => (GTP, RHOA) (stimulated by GEFs)
20. (GTP, RHOA) => inactive (GDI (GDI1), RHOA, GDP) (catalysed by RhoGAP)
21. (GTP, RHOA) binds (ROCK1, ROCK2) + (ROCK1 {P}, ROCK2)

Members (17): MYLK, CD38, MYL1, ROCK1, CALM1, LOC105372522, ITPR3, PPP1CB, GDI1, GNAQ, PKC, ADRB2, IL13, PPP1R14A, RYR1, RHOA, ROCK2

Compounds: Ca²⁺, IP3, PIP2, DAG, cADPR, GTP, GDP

This is the pathway: Airway smooth muscle cell contraction
Homo sapiens pathway, WikiPathways WP4962
Classified as: bronchial smooth muscle cell; signaling pathway; allergic asthma

Signal transduction pathways involved in airway smooth muscle cell contraction. 

Based on Figure 1 from Belaia et al.00096-6/fulltext).

Diagram labels: Ca²⁺ channels; Label; sarcoplasmic reticulum; autophosphorylation; Muscle contraction; Myosin light chain phosphatase
Notes on components:
- VGCC: voltage-operated Ca²⁺ channels
- RhoGAP: Rho GTPase activating proteins
- SOCC: store-operated Ca²⁺ channels
- ROCC: receptor-operated Ca²⁺ channels
- MLCP (PPP1CB) {P}: Myosin light chain phosphatase
References:
- Pelaia G et al. . PMID 18579364